Regulon: FadR regulon
Organism: Proteus mirabilis HI4320
Source: RegPrecise 3
Regulator type: Transcription factor
Regulation mode: activator (repressor)
Size: 11 genes in 9 operons
Method: comparative genomics reconstruction; positions are relative to the first gene's start codon
Biological process: Fatty acid degradation
Effector: Palmitoyl-CoA; Oleoyl-CoA
Regulator family: GntR/Others
Regulator locus tag: PMI1510
Regulog: FadR - Enterobacteriales

Regulated operons:
Operon fadR
  Site: TTCTGATATTATCTTTT at -57 (score 3.4)
  fadR (PMI1510): Transcriptional regulator for fatty acid degradation FadR, GntR family
Operon fadL
  Site: AACTGGTCTGATTTGTC at -94 (score 4.7)
  fadL (PMI1810): Long-chain fatty acid transport protein
Operon fadD
  Site: TGCTGGTAGGATGAGTT at -79 (score 3.4)
  fadD (PMI1166): Long-chain-fatty-acid--CoA ligase (EC 6.2.1.3)
Operon fabA
  Site: AAGTGATCGGAGTTGTT at -74 (score 3.5)
  fabA (PMI0782): 3-hydroxydecanoyl-[acyl-carrier-protein] dehydratase (EC 4.2.1.60)
Operon fadE
  Site: AACAGGTCTGACCTCTG at -44 (score 4.6)
  fadE (PMI0348): Acyl-CoA dehydrogenase, short-chain specific (EC 1.3.99.2)
Operon fadH
  Site: ATCTCATCTGACCAGTA at -32 (score 4.7)
  fadH (PMI3702): 2,4-dienoyl-CoA reductase [NADPH] (EC 1.3.1.34)
Operon fadB-fadA
  Site: ATCTGGTCATACCAGTT at -38 (score 5.1)
  fadB (PMI3550): fatty oxidation complex, alpha subunit FadB
  fadA (PMI3549): fatty oxidation complex, beta subunit FadA
Operon fadI-fadJ
  Site: ATCAGGTCAGACCTCTT at -50 (score 5)
  fadI (PMI1808): FadI component of anaerobic fatty acid oxidation complex
  fadJ (PMI1807): FadJ component of anaerobic fatty acid oxidation complex
Operon fabB
  Site: TCCTGATCGGACTTGTT at -89 (score 3.3)
  fabB (PMI1795): 3-oxoacyl-(acyl carrier protein) synthase
